Text mining of the figure suggests these Homo sapiens genes: MYD88, FADD, TUB, TH
Text mining of the figure suggests these Mus musculus genes: Myd88, Fadd, Tub, Iap2, Th

Caption: Red color indicates infection responsive up-regulation and green color indicate infection responsive down-regulation. Non-colored gene boxes indicate lack of infection responsive regulation. The pathway was built with GenMapp software based on the immunogenomics prediction by Waterhouse et al 2007.
Paper: The Aedes aegypti Toll Pathway Controls Dengue Virus Infection. Zhiyong Xi, et al. PLoS Pathog. 2008 Jul;4(7):e1000098. PMC2435278, F2
Pathway figure: The Aedes aegypti Toll Pathway Controls Dengue Virus Infection
